Reaction: H2O + N-(3-Oxodecanoyl)-L-homoserine lactone <-> N-(3-Oxodecanoyl)-L-homoserine (SABIO-RK)
MetaNetX Reaction: MNXR132167

Bacillus sp.: quorum-quenching N-acyl-homoserine lactonase (EC 3.1.1.81), aiiA (Q9L8R8). Source: Specificity and enzyme kinetics of the quorum-quenching N-Acyl homoserine lactone lactonase (AHL-lactonase) (PMID 14734559).
  - N-(3-Oxodecanoyl)-L-homoserine lactone + H2O => N-(3-Oxodecanoyl)-L-homoserine; rate law Michaelis-Menten; recombinant; pH 7.4, 22 °C; concentration(N-(3-Oxodecanoyl)-L-homoserine lactone) 0.0003 to 0.02 M, kcat/Km(N-(3-Oxodecanoyl)-L-homoserine lactone) 1.41e+04 M^-1 s^-1, Km(N-(3-Oxodecanoyl)-L-homoserine lactone) 0.00143 M, concentration(unknown compound) 1e-06 M, kcat 20.22 s^-1